Complex: Tectonic complex
Species: Mus musculus
Database: CORUM
Functions: cilium assembly; ciliary transition zone
Cell line: NIH-3T3 cells
Purification: coimmunoprecipitation; tandem affinity purification
Reference: PMID 21725307

Subunits (9):
- B9d1 (B9 protein domain 1): B9 domain-containing protein 1
- Cc2d2a (coiled-coil and C2 domain containing 2A): Coiled-coil and C2 domain-containing protein 2A
- Cep290 (centrosomal protein 290): Centrosomal protein of 290 kDa
- Mks1 (MKS transition zone complex subunit 1): Meckel syndrome type 1 protein homolog
- Tctn1 (tectonic family member 1): Tectonic-1
- Tctn2 (tectonic family member 2): Tectonic-2
- Tctn3 (tectonic family member 3): Tectonic-3
- Tmem216 (transmembrane protein 216): Transmembrane protein 216
- Tmem67 (transmembrane protein 67): Meckelin
